Pathway figure: Gene network construction
Paper: Combination of lentivirus-mediated silencing of PPM1D and temozolomide chemotherapy eradicates malignant glioma through cell apoptosis and cell cycle arrest. Peng Wang, et al. Oncol Rep. 2016 Nov;36(5):2544-2552. PMC5055212, F6
Automatic matches of the figure's words to Homo sapiens gene names (unchecked): MMP2, MMP1, RALA, AKT3, LAMB2, LEF1, FZD6, SKP2, MAX
Automatic matches of the figure's words to Mus musculus gene names (unchecked): Mmp2, Rala, Akt3, Lamb2, Lef1, Fzd6, Skp2, Max

Caption: Gene network construction. Pathway in cancer in KEGG was confirmed in gene network construction. The relationship between PPM1D and the 26 differential genes is shown. Green and red round dots represent downregulated gene and upregulated gene, respectively. The gray represent added gene. The size of the dot represents the significance of the difference.
